Source: MetaCyc pathway diagram

Processes:
1. O2 + catechol => H+ + HMS
   catalysed by: XylE; catechol 2,3-dioxygenase; pyrogallol dioxygenase / catechol dioxygenase
2. HMS + H2O => formate + (2Z)-2-hydroxypenta-2,4-dienoate + H+
   catalysed by: XylF

The pathway described above is: catechol degradation to 2-hydroxypentadienoate I

Identifier: P183-PWY
